The Alpha/Beta-Arrestin (ARRB) Family (TC 8.A.136)
==================================================

Transporter Classification Database family. Class 8: Accessory Factors Involved in Transport; subclass 8.A: Auxiliary transport proteins. 15 transport systems.

8.A.136.1.1  β-arrestin, ARRB1, ARR1, of 418 aas. It functions in regulating agonist-mediated G-protein coupled receptor (GPCR) signaling by mediating both receptor desensitization and resensitization processes. activated GPCR undergoes inactivation or desensitization by phosphorylation and binding of β-arrestin resulting in diminution of downstream signals. The desensitized GPCRs are internalized into endosomes, wherein they undergo dephosphorylation or resensitization by a protein phosphatase to be recycled back to the cell membrane as a naïve GPCR (Gupta et al. 2018). It also controls the locations and activities of certain transport proteins (see family description).
Example: β-arrestin of Homo sapiens
Protein: ARRB1 (P49407) - Beta-arrestin-1 - Homo sapiens (Human) - Cytoplasm
Structures: 2IV8, 6PWC, 6TKO, 6UP7

8.A.136.1.2  Arrestin-2, ARRB2, ARR2, ARB2 of 421 aas. See family description for functions. β-arrestin2 regulates the cardiac hERG/IKr potassium channel (TC# 1.A.1.20.1; Shi et al. 2019).
Example: ARRB2 of Homo sapiens
Protein: ARRB2 (P32121) - Beta-arrestin-2 - Homo sapiens (Human) - Cytoplasm

8.A.136.1.3  Arrestin domain-containing protein 3-like of 423 aas.
Example: Arrestin of Carassius auratus (goldfish)
Protein: XP_026067171.1 - arrestin domain-containing protein 3-like - Carassius auratus

8.A.136.1.4  Uncharacterized protein of 555 aas
Example: UP of Protopolystoma xenopodis (roundworm)
Protein: VEL12561.1 - unnamed protein product - Protopolystoma xenopodis - 2 TMS

8.A.136.1.5  Uncharacterized protein of 638 aas
Example: UP of Taenia asiatica
Protein: VDK32328.1 - unnamed protein product - Taenia asiatica - 2 TMS

8.A.136.1.6  Uncharacterized protein of 690 aas
Example: UP of Periconia macrospinosa
Protein: PVH93212.1 - hypothetical protein DM02DRAFT_243818 - Periconia macrospinosa

8.A.136.1.7  Uncharacterized protein of 457 aas
Example: UP of Sphaeroforma arctica
Protein: XP_014150525.1 - hypothetical protein SARC_10887 - Sphaeroforma arctica JP610

8.A.136.1.8  Uncharacterized protein of 599 aas
Example: UP of Dictyostelium purpureum
Protein: XP_003287819.1 - hypothetical protein DICPUDRAFT_78678 - Dictyostelium purpureum

8.A.136.1.9  Arrestin-1 of 776 aas
Example: Arrestin-1 of Echinococcus granulosus
Protein: XP_024351687.1 - arrestin1 - Echinococcus granulosus

8.A.136.1.10  Arrestin domain-containing protein 3 of 484 aas
Example: Arrestin 3 of Stomoxys calcitrans
Protein: XP_013118024.1 - PREDICTED: arrestin domain-containing protein 3 - Stomoxys calcitrans - 1 TMS

8.A.136.1.11  Arrestin domain containing protein, ARRDC3, of 414 aas. It is an adapter protein that plays a role in regulating cell-surface expression of adrenergic receptors and other G protein-coupled receptors (Patwari et al. 2011, Han et al. 2013). It also plays a role in NEDD4-mediated ubiquitination and endocytosis af activated ADRB2 and subsequent ADRB2 degradation, and may recruit NEDD4 to ADRB2 (Nabhan et al. 2010). It also regulates uncoupling protein 1 (Ucp1; TC# 2.A.29.3.2) expression in adipose tissue (Carroll et al. 2017).
Example: ARRDC3 of Homo sapiens
Protein: ARRDC3 (Q96B67) - Arrestin domain-containing protein 3 - Homo sapiens (Human) - Cytoplasm
Structures: 4N7H, 4R7V, 4R7X

8.A.136.1.12  Pleckstrin homology domain-containing family F member 1, PLEKHF1 oe Phafin2, of 279 aas and 1 or 2 N-terminal TMSs. It may induce apoptosis through the lysosomal-mitochondrial pathway. It also translocates to the lysosome, initiating the permeabilization of lysosomal membrane and resulting in the release of CTSD and CTSL to the cytoplasm. It triggers the caspase-independent apoptosis by altering mitochondrial membrane permeabilization (MMP) resulting in the release of PDCD8 (Chen et al. 2005). JIP4 and Phafin2 are components of a tubular recycling pathway that operates from macropinosomes (Tan et al. 2021).
Example: Phafin2 of Homo sapiens
Protein: PLEKHF1 (Q96S99) - Pleckstrin homology domain-containing family F member 1 - Homo sapiens (Human) - 1 TMS - Nucleus

8.A.136.1.13  Endofin (Zinc finger FYVE domain-containing protein 16, ZFYVE16, also called the endosome-associated FYVE domain protein) (Seet and Hong 2001). It has a small central domain homologous to other members of this family. It may be involved in regulating membrane trafficking in the endosomal pathway. Overexpression induces endosome aggregation. It is required to target TOM1 to endosomes (Seet et al. 2004). It has phosphatidyl inositol and metal binding capabilities. It is required for HD-PTP and ESCRT-0 (TC# 3.A.31) interdependent endosomal sorting of ubiquitinated transmembrane cargoes (Kazan et al. 2021).
Example: Endofin of Homo sapiens
Protein: ZFYVE16 (Q7Z3T8) - Zinc finger FYVE domain-containing protein 16 - Homo sapiens (Human) - Cytoplasm

8.A.136.1.14  Thioredoxin-interacting protein (TXNIP), also known as thioredoxin-binding protein-2, is a member of the α-arrestin protein family and is regulated by several cellular stress factors. It is a 391 aa protein possibly with two TMSs, one near the N-terminus and one between residues 260 and 300. TXNIP overexpression coupled with thioredoxin inhibits its antioxidant functions, thereby increasing oxidative stress (Jiang et al. 2022). TXNIP is directly involved in inflammatory activation by interacting with Nod-like receptor protein 3 inflammasomes. Bone metabolic disorders are associated with aging, oxidative stress, and inflammation. They are characterized by an imbalance between bone formation involving osteoblasts and bone resorption by osteoclasts, and by chondrocyte destruction. The role of TXNIP in bone metabolic diseases has been extensively investigated. Jiang et al. 2022 discussed the roles of TXNIP in the regulatory mechanisms of transcription and protein levels and summarized its involvement in bone metabolic disorders such as osteoporosis, osteoarthritis, and rheumatoid arthritis. TXNIP is expressed in osteoblasts, osteoclasts, and chondrocytes, and it affects the differentiation and functioning of skeletal cells through both redox-dependent and redox-independent regulatory mechanisms (Jiang et al. 2022). It activates HSF1 (heat shock factor 1) in Brown adipose tissue (Waldhart et al. 2023).
Example: TXNIP of Homo sapiens
Protein: TXNIP (Q9H3M7) - Thioredoxin-interacting protein - Homo sapiens (Human) - Cytoplasm

8.A.136.1.15  ARRestin Domain protein, ARRD-6 of 442 aas and 0 or 1 TMS. This protein includes a single arrestin-like protein, arrestin domain protein-6 (ARRD-6), bound to a CALM-1 subunit in the TMC-1 complex (see TC# 1.A.17.4.7) (Jeong et al. 2022).
Example: ARRD-6 of Caenorhabditis elegans
Protein: arrd-6 (Q20232) - ARRestin Domain protein - Caenorhabditis elegans